Pathway figure: Cell Wall Integrity and Its Industrial Applications in Filamentous Fungi
Paper: Cell Wall Integrity and Its Industrial Applications in Filamentous Fungi. Akira Yoshimi, et al. J Fungi (Basel). 2022 May;8(5):435. PMC9148135, F1

Caption: Diagram of drug development to target the CWI signaling pathway in filamentous fungi. In M. oryzae, Pkc1 is a protein kinase C, Mps1 is a MAP kinase, and Pig1 and Rlm1 are transcription factors. SCD (encoding scytalone dehydratase), 3HNR (trihydroxy-naphthalene reductase), and 4HNR (1,3,6,8-tetrahydroxy-naphthalene reductase) are involved in the biosynthesis of 1,8-dihydroxynaphthalene (DHN) melanin in several plant pathogens, including M. oryzae. AGS1 encodes α-1,3-glucan synthase. Abbreviations: AP, appressorium; GT, germ tube; CO, conidium; IH, invasive hyphae; AG, α-1,3-glucan.
